The proposed acylphosphate intermediate in the reactions catalyzed by PurD, PurK, PurT and PurP
Structural Biology of the Purine Biosynthetic Pathway. Yang Zhang, et al. Cell Mol Life Sci. ;65(23):3699-3724. PMC2596281, F3

The proposed acylphosphate intermediate in the reactions catalyzed by PurD, PurK, PurT and PurP. Nu: for PurD is the amino group of PRA, for PurK, the 5-amino group of AIR, for PurT, the amino group of GAR and for PurP, the amino group of AICAR. R5P is ribose 5′-phosphate. The amide group formed in each reaction is indicated by a dashed box.
